A lipid-related gene of Rattus norvegicus (LIPID MAPS Proteome Database).

Similarity: Contains 2 C2 domains
Similarity: Contains 2 C2 domains. {ECO:0000256 RuleBase:RU003412}.
Domains: C2 domain; Copine; von Willebrand factor, type A

This is Cpne7, copine VII (Rattus norvegicus).